ModelSEED model template for human. Each reaction is followed by the functional roles that bring it into a model.

NAD + Tetrahydrofolate <=> NADH + H+ + Dihydrofolate (rxn00684; conditional)
NAD + Dihydrofolate <=> NADH + H+ + Folate (rxn01601; conditional)
2 NADPH + 2 H+ + Folate <=> 2 NADP + Tetrahydrofolate (rxn12649; conditional)
NADP + Tetrahydrofolate <=> NADPH + H+ + Dihydrofolate (rxn00686; conditional)
  requires: FolM Alternative dihydrofolate reductase 1 OR Dihydrofolate reductase (EC 1.5.1.3) OR Alternative dihydrofolate reductase 2
NADP + Dihydrofolate <=> NADPH + H+ + Folate (rxn01602; conditional)
  requires: FolM Alternative dihydrofolate reductase 1 OR Dihydrofolate reductase (EC 1.5.1.3) OR Alternative dihydrofolate reductase 2
2 NAD + Tetrahydrofolate <=> 2 NADH + 2 H+ + Folate (rxn14120; conditional)
H2O + NADP + 10-Formyltetrahydrofolate <=> NADPH + CO2 + H+ + Tetrahydrofolate (rxn00688; conditional)
  requires: formyltetrahydrofolate dehydrogenase (EC 1.5.1.6)
ATP + Formate + Tetrahydrofolate <=> ADP + Phosphate + 10-Formyltetrahydrofolate (rxn00690; conditional)
  requires: Formate--tetrahydrofolate ligase (EC 6.3.4.3)
10-Formyltetrahydrofolate + L-Methionyl-tRNA <=> H+ + Tetrahydrofolate + N-Formylmethionyl-tRNA (rxn06538; conditional)
Tetrahydrofolate + Trimethylsulfonium <=> H+ + 5-Methyltetrahydrofolate + Methyl sulfide (rxn01875; conditional)
NADP + 5-Methyltetrahydrofolate <=> NADPH + H+ + 5-10-Methylenetetrahydrofolate (rxn00910; conditional)
  requires: 5,10-methylenetetrahydrofolate reductase (EC 1.5.1.20)
NAD + 5-10-Methylenetetrahydrofolate <=> NADH + 5-10-Methenyltetrahydrofolate (rxn00906; conditional)
H2O + 5-10-Methenyltetrahydrofolate <=> H+ + 10-Formyltetrahydrofolate (rxn01211; conditional)
  requires: Formate--tetrahydrofolate ligase (EC 6.3.4.3) OR (Methylenetetrahydrofolate dehydrogenase (NADP+) (EC 1.5.1.5) AND Methenyltetrahydrofolate cyclohydrolase (EC 3.5.4.9))
NADP + 5-10-Methylenetetrahydrofolate <=> NADPH + 5-10-Methenyltetrahydrofolate (rxn00907; conditional)
  requires: Methylenetetrahydrofolate dehydrogenase (NADP+) (EC 1.5.1.5) AND Methenyltetrahydrofolate cyclohydrolase (EC 3.5.4.9)
H2O + 5-10-Methenyltetrahydrofolate <=> H+ + 5-Formyltetrahydrofolate (rxn01652; conditional)
ATP + 5-Formyltetrahydrofolate => ADP + Phosphate + 5-10-Methenyltetrahydrofolate (rxn01653; conditional)
  requires: 5-formyltetrahydrofolate cyclo-ligase (EC 6.3.3.2)
NH3 + 5-10-Methenyltetrahydrofolate => 2 H+ + 5-Formiminotetrahydrofolate (rxn01654; conditional)
  requires: Formiminotetrahydrofolate cyclodeaminase (EC 4.3.1.4) OR formimidoyltetrahydrofolate cyclodeaminase (EC 4.3.1.4)
L-Glutamate + 5-Formiminotetrahydrofolate <=> Tetrahydrofolate + N-Formimino-L-glutamate (rxn01641; conditional)
  requires: Glutamate formiminotransferase (EC 2.1.2.5)
2 H+ + Tetrahydrofolate + N-Formyl-GAR <=> H2O + 5-10-Methenyltetrahydrofolate + GAR (rxn03005; conditional)
  requires: phosphoribosylglycinamide formyltransferase (EC 2.1.2.2)
H2O + D-Alanine + 5-10-Methylenetetrahydrofolate <=> Tetrahydrofolate + 2-Methylserine (rxn00911; conditional)
L-Glutamate + 5-Formyltetrahydrofolate <=> H+ + Tetrahydrofolate + N-Formyl-L-glutamate (rxn02283; conditional)
NAD + 5-Methyltetrahydrofolate <=> NADH + H+ + 5-10-Methylenetetrahydrofolate (rxn04954; conditional)
  requires: 5,10-methylenetetrahydrofolate reductase (EC 1.5.1.20)

These steps belong to the pathway One carbon pool by folate.